Type: synthetic organic, approved drug

Targets:
- Constitutive androstane receptor [Nr1i3] (agonist; pEC50 7.6; mouse; PMID 15272053)
- Constitutive androstane receptor [NR1I3] (antagonist; pIC50 7.2; human; PMID 15272053)

Ligand: meclizine